Organism: Homo sapiens
Source: HGNC, mainclass

Members (5):
1. SNAPC1, SNAPC2, SNAPC3, SNAPC4, SNAPC5

Category: SNAP complex